The Putative Transporter Auxiliary Factor AuxB (AuxB) Family (TC 9.B.415)

Transporter Classification Database family. Class 9: Incompletely Characterized Transport Systems; subclass 9.B: Putative transport proteins.

The Putative Transporter Auxiliary Factor AuxB (AuxB) Family A major determinant of beta-lactam resistance in methicillin-resistant Staphylococcus aureus (MRSA) is the drug insensitive transpeptidase, PBP2a, encoded by mecA. However, full expression of the resistance phenotype requires auxiliary factors. Mikkelsen et al. 2021 identified two such factors, auxiliary factor A (AuxA, SAUSA300_0980) and B (AuxB, SAUSA300_1003) in a screen against mutants with increased susceptibility to beta-lactams in the MRSA strain JE2. auxA and auxB encode transmembrane proteins, with AuxA predicted to be a transporter with 10 or 11 TMSs. Inactivation of auxA or auxB enhanced beta-lactam susceptibility in community-, hospital- and livestock associated MRSA strains without affecting PBP2a expression, peptidoglycan cross-linking or wall teichoic acid synthesis. Both mutants displayed increased susceptibility to inhibitors of lipoteichoic acid (LTA) synthesis and alanylation pathways, and released LTA even in the absence of beta-lactams. The beta-lactam susceptibility of the aux mutants was suppressed by mutations inactivating gdpP, which was previously found to allow growth of mutants lacking the lipoteichoic synthase enzyme, LtaS. Using the Galleria mellonella infection model, Mikkelsen et al. 2021 observed enhanced survival of larvae inoculated with either auxA or auxB mutants compared to the wild type strain following treatment with amoxicillin. Thus, AuxA and AuxB are central for LTA stability and potential inhibitors can be used to re-sensitize MRSA strains to beta-lactams and combat MRSA infections.